Organism: Homo sapiens

Complexes listed under this subunit:
- 6-phosphofructo-2-kinase/fructose-2,6-biphosphatase 1 complex: [this subunit] x2 [ComplexPortal, PDB; PMID 15581487, 14755292, 12379646; PDB:1k6m]

Subunit: PFKFB1